Pathway: D-galactose 6-phosphate degradation
Organism: Streptococcus pneumoniae serotype 2 (strain D39 / NCTC 7466)

Class: Carbohydrate metabolism

Sub-pathway: D-tagatose 6-phosphate from D-galactose 6-phosphate
Step 1 of 1: Galactose-6-phosphate isomerase subunit LacA, gene lacA (SPD_1053), UniProt Q04KC1, EC 5.3.1.26
  aldehydo-D-galactose 6-phosphate = keto-D-tagatose 6-phosphate [RHEA:13033]
  Evidence for the pathway: by sequence model
Step 1 of 1: Galactose-6-phosphate isomerase subunit LacB, gene lacB (SPD_1052), UniProt Q04KC2, EC 5.3.1.26
  aldehydo-D-galactose 6-phosphate = keto-D-tagatose 6-phosphate [RHEA:13033]
  Evidence for the pathway: by sequence model
